Protoheme IX farnesyltransferase (cyoE, PA1321); also called Heme B farnesyltransferase, Heme O synthase

Organism: Pseudomonas aeruginosa PAO1
Location: Cell inner membrane; Multi-pass membrane protein
General function: Involved in protoheme IX farnesyltransferase activity
Specific function: Converts heme B (protoheme IX) to heme O by substitution of the vinyl group on carbon 2 of heme B porphyrin ring with a hydroxyethyl farnesyl side group

Reactions:
ferroheme b + Water + Farnesyl pyrophosphate => Heme O + Pyrophosphate

Metabolites:
Farnesyl pyrophosphate; ferroheme b; Heme; Heme O; Pyrophosphate; Water

Gene Ontology:
Component: cell part; integral to membrane; intrinsic to membrane; membrane part
Function: catalytic activity; farnesyltranstransferase activity; prenyltransferase activity; protoheme IX farnesyltransferase activity; transferase activity; transferase activity, transferring alkyl or aryl (other than methyl) groups
Process: heme biosynthetic process; heme O biosynthetic process; metabolic process; nitrogen compound metabolic process; porphyrin biosynthetic process; porphyrin metabolic process; tetrapyrrole metabolic process